L 655,708
Rattus norvegicus, Comparative Toxicogenomics Database, MeSH C105490

Interactions in context:
- L 655,708 binds to and affects the activity of GABRA5 protein (PMID 30762015)

Effects on cell and tissue processes:
- L 655,708 inhibits the reaction [Isoflurane results in decreased short-term memory], in Brain (PMID 30762015)
